Organism: Mus musculus

Receptors in cell-cell communication lists:
- Cd247 (T-cell surface glycoprotein CD3 zeta chain): listed by OmniPath ligrecextra; PMID 32196115
- Cd79a (B-cell antigen receptor complex-associated protein alpha chain): listed by OmniPath ligrecextra; PMID 19155498
- Tnfrsf14 (Tumor necrosis factor receptor superfamily member 14): listed by OmniPath ligrecextra; PMID 21982860, 21941365, 16169851, 16131544, 22437870, 15568026, 12796776
- Vtcn1 (V-set domain containing T-cell activation inhibitor 1): listed by OmniPath ligrecextra; PMID 12796776

Ligand: E9QNY6